Organism: Homo sapiens
Source: OmniPath curated transcription factor targets

Targets, with the resources that list them (1):
- HOXC8 (homeobox C8): CollecTRI, DoRothEA, TRRUST; PMID 16728976

Transcription factor: BPTF (bromodomain PHD finger transcription factor)
